Organism: Homo sapiens
Source: CORUM
Purification: coimmunoprecipitation
Reference: PMID 11251075

Subunits (3):
- GIPC1 (GIPC PDZ domain containing family member 1): PDZ domain-containing protein GIPC1
- RGS19 (regulator of G protein signaling 19): Regulator of G-protein signaling 19
- NTRK1 (neurotrophic receptor tyrosine kinase 1): High affinity nerve growth factor receptor

Complex: GIPC1-NTRK1-RGS19 complex
GIPC forms a complex with GAIP and the TrkA receptor and colocalizes with phosphoryated TrkA in retrograde transport vesicles.
Functions: retrograde transport, vesicle recycling within Golgi
